Organism: Oenococcus oeni (strain ATCC BAA-331 / PSU-1)

Member: Bifunctional protein GlmU, gene glmU (OEOE_1542), UniProt Q04DS4, EC 2.7.7.23, 2.3.1.157
  alpha-D-glucosamine 1-phosphate + acetyl-CoA = N-acetyl-alpha-D-glucosamine 1-phosphate + CoA + H(+) [RHEA:13725]
  N-acetyl-alpha-D-glucosamine 1-phosphate + UTP + H(+) = UDP-N-acetyl-alpha-D-glucosamine + diphosphate [RHEA:13509]
  Cofactors: Mg(2+)
  Location: Cytoplasm
  Function: Catalyzes the last two sequential reactions in the de novo biosynthetic pathway for UDP-N-acetylglucosamine (UDP-GlcNAc). The C-terminal domain catalyzes the transfer of acetyl group from acetyl coenzyme A to glucosamine-1-phosphate (GlcN-1-P) to produce N-acetylglucosamine-1-phosphate (GlcNAc-1-P), which is converted into UDP-GlcNAc by the transfer of uridine 5-monophosphate (from uridine 5-triphosphate), a reaction catalyzed by the N-terminal domain.
  Evidence for the pathway: by sequence model

Pathway: LPS lipid A biosynthesis (bacterial outer membrane biogenesis) in Oenococcus oeni (strain ATCC BAA-331 / PSU-1).
